Regulon: GCN2 regulon
Organism: Saccharomyces cerevisiae S288c
Source: YEASTRACT+
Targets: 2732 genes: 0 with DNA binding evidence, 2732 with expression evidence, 0 with both
Sign: positive means that the factor raises the gene's expression
Systematic name: YDR283C
Product: serine/threonine-protein kinase GCN2

Microarray analysis - WT vs TF Deletion (indirect evidence; Staschke 2010, PMID 20233714). Strain WY798. Condition: Grown in synthetic medium (SD) (2% dextrose, 0.5% ammonium sulfate) + amino acids w/o histidine (SC medium). Cells treated for 1 h with 10 mM 3-AT. Transcription factor gene deletion. Genes positively regulated (1037):
PAU8, YAL064W, PHO3, RXT2, YBR099C, FES1, SIF2, SND3, IML3, LYS2, YBR116C, VMA2, RTC2, TBS1, SLI15, ICS2, ECM31, DTR1, SMP1, YPC1, RPS9B, YBR197C, TAF5, MCM7, FTH1,
SDS24, HPC2, PYC2, YBR226C, MCX1, ROT2, YBR232C, PBP2, ARC40, VHC1, AAG1, ERT1, DUT1, TRS20, RIB5, SHM1, SDH8, HAB1, YBR287W, SNF5, PCA1, CHA1, KRR1, PRD1, LRE1,
MGR1, PDI1, GLK1, FUS1, FRM2, ILV6, STP22, RER1, SAT4, PGK1, POL4, RBP95, MAK31, HSP30, RRP43, PER1, YIH1, RAD18, SOL2, SRB8, YCR085W, AIM6, MFG1, PTP1, SHR3,
RTN2, YDL199C, ASF2, YDL196W, ARF1, UFD2, PPH22, YDL187C, YDL177C, AIR2, UGX2, CDC9, DMO2, SCM3, ARF2, YDL129W, PCL2, YDL124W, CYK3, RRP42, TMA17, PHO2, QRI7, ASM4, SUB2,
RPS16B, RPL13A, THI3, YDL068W, IDP1, MBP1, YDL050C, STP4, SIT4, GPR1, YDL032W, MPS1, RTK1, DIA3, GPD1, OSH2, TSC13, YDL012C, NHP10, RMD1, NTH1, RCR2, YDR010C, PSF1, MLG1,
DAS2, ENA2, RSM10, HEM12, RPS13, IPT1, VPS41, PDC2, VTC5, STE5, SPO71, ARP10, TMN2, TRS85, YDR109C, FOB1, ALT2, VBA4, PEX7, SAN1, CTH1, NVJ3, UPS3, SLY1, RVB1,
HST4, MSS116, CBS2, UME6, CPP2, UPC2, YDR215C, ADR1, RAD9, CRF1, IVY1, COX20, PRP42, SNU56, CHL4, DIN7, AKR1, CCC2, GLO2, PMP3, MRX10, HRQ1, CFT1, RSC3, PFU1,
GIC2, IPK1, PEX3, YDR338C, YDR341C, HXT3, TRP4, YPR1, ATP17, ARO10, MUS81, SXM1, HPT1, YDR401W, DIT2, YDR415C, YDR417C, RAD30, RPN9, PPM1, YDR442W, YHP1, YDR455C, NHX1, YDR474C,
RIB3, SLD5, IZH1, MZM1, PUF6, SEC20, GIN4, SPS2, SPS1, SNA2, PAU10, HPA3, GTA1, HYP2, MCM3, SPF1, BUD16, GLC3, FMP52, GPA2, RPN3, CHZ1, GLN3, PET117, PCL6,
ICL1, MOT2, YER076C, GET2, TRP2, MET6, IES5, AIM11, RAD51, AST2, FLO8, KAP123, SPR6, YCK3, VFA1, YER137C, DNF1, ADK2, ECM32, PDA1, FAU1, TOG1, PUG1, CAF16, PAU5,
SMX2, YFL015C, YFL012W, SEC4, SAD1, GSY1, YFR018C, PES4, HIS2, PRE4, RET2, HAP2, MTO1, SAP4, MTC3, VRG4, SDT1, NIF3, BOL2, YPT32, SIP2, POX1, ARO8, MCM6, DSD1,
TPN1, YGL176C, YGL159W, LYS5, PEX14, NUT1, INO80, ARO2, RRT6, MRM2, MET13, MON1, COQ8, RPL28, SEH1, TOS8, PAN2, NUP145, MAD1, LCL3, MIY3, YGL081W, MRH4, PKP2, SDS23,
YGL042C, HEM2, TRP5, PUF4, ECT1, YGR017W, ERV1, ACB1, MTE1, FMP48, YGR067C, DRN1, CLD1, MEP1, YGR122W, ASN2, VSB1, SKN1, ECL1, NAT2, PTI1, YGR176W, HGH1, PCT1, YCH1,
MVB12, YGR210C, ZPR1, PET54, BNS1, NAS6, RIE1, MTM1, TNA1, YGR266W, YGR269W, YTA7, YGR272C, YGR273C, SCW4, PAU12, YHL042W, ARN1, VMR1, SPO11, OPI1, MCO14, PRS3, SHU1, HSE1,
LEU5, DIA4, ARD1, YHR022C, MAS2, THR1, PUT2, MSC7, INM1, FYV4, RPP1, SAM35, RTC3, YNG2, GGA2, ARP1, CHS7, LAM1, REC104, TDA11, PRP8, FMO1, OYE2, IKI1, RPN10,
SMN1, MNL1, IMD2, PAU14, YIL165C, NIT1, GUT2, VPR1, MLP2, ATG32, SSL2, OM45, POG1, POR2, FMC1, ICE2, VHR1, YIL055C, DFG10, PIG2, APQ12, TED1, BCY1, ULP2, BAR1,
YIL012W, YIL001W, DSN1, STS1, GAT4, YIR020C, NRE1, PAU15, YIR044C, PAU1, REE1, IMA5, YJL215C, NUC1, LAA1, NCE101, MBB1, CDC6, RPS22A, GON7, SWI3, KRE9, YJL169W, HAL5, TPK1,
INO1, SNA3, DAS1, SFH5, ROQ1, BCK1, YJL017W, CYR1, MHO1, MET3, CAL4, ESS1, TES1, MLO127, SSC1, TAH11, ANB1, ISY1, RAD7, NTA1, CCT5, CDC11, YJR087W, BIR1, YJR098C,
YUH1, LIH1, PXP2, NNF1, JHD2, IBA57, RPS5, VPS70, EFM3, MNS1, XPT1, PMT4, AAD10, PAU16, JEN1, DOA1, UBA1, EMC3, EAP1, MNN4, DPH2, HYM1, LOT5, PIR1, AVT3,
MRP8, RMA1, YPK1, YKL115C, APN1, AAT1, GFA1, YPF1, CUE2, LHS1, YET1, DCW1, PHD1, TUL1, YKL033W-A, YKL030W, TCD2, ATP7, PUT3, UFD4, CAP1, MET14, PAP1, ECM9, FPT1,
YPT52, HEL1, SAP190, SPC34, GAP1, HFL1, YSR3, LAS1, DRE2, PTR2, BAS1, FLO10, YLL066C, PAU18, GRC3, ISA1, SSA2, POM33, COX19, DPS1, COX17, DRS1, LMO1, CMS1, SSL1,
AAT2, YLR031W, RAD5, PAU23, NFG1, MLO50, PER33, BOS1, EMP46, GAL2, YLR108C, YPS1, PDC5, SLX4, RKM5, PCD1, YLR152C, ACS2, RNH203, APS1, YLR179C, MMR1, HCR1, UPS1, NCW2,
PNP1, ATG38, CDC123, CPR6, MSC3, IFH1, LIP2, ARV1, RCK2, HSP60, LCB5, RED1, ECI1, NNT1, YLR311C, TAD3, NMA1, CHS5, RPP0, GAS2, YLR345W, DIC1, DCR2, NMD4, FBP1,
RPS29A, ATP10, SFP1, SEI1, GAG1, VIP1, YLR419W, MAG2, SEN1, LSM3, MRPL4, SST2, FMP27, PDP3, YLR460C, MSC1, RSC9, PGA3, YML119W, NGL3, ATR1, YML108W, URA5, MDM1, CAC2,
TAF13, YML096W, RAD10, ATP18, TDA9, DUS1, CPR3, WAR1, HMG1, COG8, MFT1, NTE1, YML053C, PRP39, AMD1, YML6, NSE5, UNG1, CVM2, YML018C, VRL1, ADI1, SEC59, STB4, PEX12,
YMR027W, RCH1, MSN2, SUB1, MCM1, YMR052C-A, ARG7, RIM9, AEP1, SOV1, VPS20, SEC14, YMR082C, YMR085W, SEG1, VBA1, AIP1, SNZ1, MTG1, ILV2, MYO5, FOL3, RPL15B, REC114, RIM11,
SIP5, RPL13B, TIF34, LDO45, LDO16, NUP53, HLJ1, MSS11, PAH1, SIP18, YMR181C, ADD37, RTP1, YMR187C, MRPS17, MRPL24, YMR194C-A, ICY1, ERG2, DML1, SKY1, FSH2, YHM2, COA6, RKR1,
MLO1, YMR253C, ROY1, TPS3, CUE1, DSK2, ATR2, GPI12, ATM1, YMR315W, DIA1, ADH6, YMR321C, PAU19, DDI2, SNO2, SNZ2, PFS2, DAL82, RFA2, SKP2, STB1, YNL303W, CLA4, WSC2,
POP3, BNI1, ALP1, LYP1, GIS2, RTC4, TEX1, RAD50, RPA49, CRS1, SUI1, SLA2, NAR1, YTP1, YNL235C, BNI4, ELA1, YNL226W, CNM67, ADE12, PPN2, MER1, SPS18, YNL203C, YNL198C,
YNL195C, DUG3, SWT21, PSD1, ASI2, PGA2, EAF7, CPT1, NRK1, TEP1, FAR11, SPC98, ESBP6, DMA2, YAF9, POL1, YNL095C, YPT53, SAL1, PMS1, SWS2, EOS1, TPM1, NIS1, RNH201,
RPL16B, YDJ1, GCD10, ARP5, MSG5, COX5A, SFB2, YNL046W, BDP1, NCE103, KTR5, CRZ1, SAM50, FAP1, IDP3, SIS1, LST8, MRP7, ATO2, NRM1, SMM1, SNF12, MPP6, ARC35, MSO1,
LYS9, BRE5, POP2, BIO5, MNT4, AIF1, PAU6, AAD15, YOL163W, YOL162W, HPF1, GRE2, YOL150C, RRP40, PPM2, ARG8, TRM13, MCH4, PAP2, MSB4, ZEO1, YOL106W, ITR2, IZH4, DUF1,
ADH1, NBA1, ARG1, YOL057W, AIM39, PSK2, YOL037C, YOL035C, MSE1, OPI10, MDM38, LAG2, TSR4, IRC10, HRD1, MDM12, RPB11, SIN3, IZH2, PHO80, YSP3, AUS1, HSP10, DDL1, BUB3,
CYC2, RAT1, YOR055W, CKA2, YNG1, GYP1, NRT1, CMR2, RKI1, VAM3, LEU9, RPO31, RGA1, ORT1, ARP8, RPB2, MTR10, YRR1, GLN4, RPS30B, MRM1, YOR203W, RET1, PTP2, SAS5,
ODC2, DSC3, CLP1, SEC63, CDC31, TPO4, HEM4, YOR289W, YOR292C, UAF30, TIM18, MBF1, YOR300W, YOR302W, CPA1, PMT3, PRO2, ALA1, KRE5, TEA1, RPA43, PIP2, MRS6, ALD4, FRE3,
FIT2, PHR1, FDH1, YOR389W, ACM1, DIM1, YPL264C, CLN2, YAH1, YPL251W, ATG41, RPL36B, YPL247C, RBD2, CIN2, USV1, ALG5, MMT2, FMP40, THI6, PUS1, NIP7, RKM1, AFT2, CSM4,
ETL1, UIP4, CTI6, CBC2, COX10, DAP1, MLH3, SVS1, PRM4, PEP4, PPT2, RPL33A, ODC1, RDS2, KAP120, VPS30, YPL113C, PEX25, CAR1, DPC25, SSE1, ELP4, RLM1, YPL080C, GPI2,
GCR1, MUK1, TIM50, OAZ1, NOP4, SMA1, TAF3, NCR1, AEP3, LSP1, ULA1, HAT1, CIT3, AIM45, HAL1, ICL2, HAA1, RPA135, MRX21, CMR3, AGC1, VMA13, TIP41, PUF2, YPR044C,
MSF1, TAH18, YMC1, TKL1, DIB1, MDM36, YPR084W, LEC1, RPN7, ALE2, RGC1, THI22, MEP3, ASN1, MAY24, NCA2, ORC4, MET16, JIP5, CSA1, DPB2, AOS1, GDB1, AQY1, HPA2,
ATP6, GEM1, DRS2, SYN8, PAU7, UIP3, SRO77, MRX3, CDC27, ATG8, ILS1, PRS4, MRPL16, RRN6, GPI18, CPP1, CHS3, OLA1, FIG1, FAT1, QDR3, RPS11B, YRO2, PRP6, TSC3,
NRG2, RDH54, PFF1, YBR075W, POL30, IML2, PRY1, NET1, ARG2, YJL070C, YJL067W, MPM1, NUP82, LOG1, MTR4, SDH9, MHP1, IRC18, TAD2, KAR2, ECM19, NFT1, YKR104W, YPL276W, SNR19,
IMP21, SNR128, AAP1, SNR45, SNR47, SNR6, SNR63, SNR79, YBR109W-A, YER067C-A, YER148W-A, YIL100C-A

Microarray analysis - WT vs TF Deletion (indirect evidence; Staschke 2010, PMID 20233714). Strain WY798. Condition: Grown in synthetic medium (SD) (2% dextrose, 0.5% ammonium sulfate) + amino acids w/o histidine (SC medium). Transcription factor gene deletion. Genes negatively regulated (50):
YAL066W, YBR232C, ALG7, SUL1, LEU2, SED4, SHS1, IWR1, PMT1, MOR1, URA3, ULI1, COS12, MIY3, MNP1, TYW3, GPI1, YGR259C, KOG1, AXL2, TOH1, RFC2, MCM22, PAU18, LCL2,
YKE2, GSP1, YHC1, ORM2, VPS33, FDO1, SCJ1, SEC2, MSN1, MSE1, SIL1, AKR2, RGA1, SVS1, KIP2, SVL3, YPR078C, ASA1, BOL3, SYN8, ERP1, ECM21, SCP160, RTT101, YER172C-A

Microarray analysis - WT vs TF Deletion (indirect evidence; Staschke 2010, PMID 20233714). Strain WY798. Condition: Grown in synthetic medium (SD) (2% dextrose, 0.5% ammonium sulfate) + amino acids w/o histidine (SC medium). Cells treated for 1 h with 10 mM 3-AT. Transcription factor gene deletion. Genes negatively regulated (1328):
TIM12, EXO84, YMC2, VID24, AIM3, ALG1, TKL2, CBP6, TFC1, PTC4, TPS1, YBR137W, ADH5, YSW1, ARA1, IFA38, CDC28, TOS1, ARL1, TYR1, SSE2, YBR174C, RPL21A, MED8, AIM4,
MET8, ATG12, PDB1, YBR225W, SWC5, THI2, ALG7, HIS7, ARO4, MTC4, POP4, MIC12, TSC10, PPS1, SAF1, DUG2, YBR284W, APE3, APM3, PAU24, COS2, HMLALPHA1, MRC1, PEX34, KAR4,
APA1, SPS22, GID7, RRP7, HIS4, AGP1, LEU2, NFS1, YCP4, RVS161, ADY2, SRD1, YCR018C-A, PET18, YCR022C, YCR023C, RPS14A, BPH1, SNT1, YCR043C, ARE1, YCR050C, ACL1, RSC6, THR4,
TAH1, BUD31, HCM1, PTC6, YCR102C, PAU3, RDS1, MPH2, GYP7, BRE4, GCS1, WHI4, RRI1, GDH2, PRR2, TRM8, GGC1, SEC31, NUS1, VMA1, MRX19, INH1, DLD1, GLT1, UGA3,
FAP7, ENT1, RPC53, COP1, BPL1, CDC53, CDC48, EXP1, YDL114W, TRM3, YDL109C, GET3, SRP14, RAM1, NUR1, NDE2, VAM6, RXT3, CBS1, COX9, YDL062W, RPS29B, RAD59, MCH1, YDL026W,
RPN4, CDC7, SLX5, YDL011C, GRX6, APC11, RAD57, TRP1, GAL3, RPL4B, FAL1, NSI1, VPS54, REG1, PST2, MRH1, LYS14, ARO3, KRS1, NRG1, HEM13, RPC11, BAP3, PST1, UBC5,
TPS2, RAD55, SHU2, STN1, AFR1, UBC13, GIS1, YDR112W, TRM1, ARO1, SAC6, YDR131C, YCF1, RUB1, MKC7, GIR2, ENT5, RPA14, HOM2, SSY1, NBP2, CWC15, TAF10, HSP42, ARG82,
HMO1, RSM24, NGG1, UBC1, CSN9, RAV2, YDR209C, TCP1, AHA1, PCF11, LYS4, YDR239C, AMD2, PEX5, MNN10, VHS1, YDR250C, PAM1, MET32, RMD5, RKM4, YAP6, PEX10, DON1, TLD1,
RRP45, GCN2, INM2, YDR290W, DPL1, SUR2, PRO1, SSF2, PIB1, TIM11, PEP7, UTP4, YDR327W, GPI8, MRX8, HXT7, MRP1, YPS7, ESC2, CDC40, DXO1, BCS1, RPP2B, ATO3, UBA2,
IAT4, SPT3, RPT3, RPB7, MRP20, TRS120, ARO80, SNX41, TIF35, GPI17, PPZ2, THI74, YDR444W, ADA2, PPN1, TSA2, STP1, SDC1, PHO8, PKH1, ITR1, PLM2, SAM2, LPP1, GMC1,
EMI1, YDR514C, EMI2, HLR1, QCR7, CAB1, FIT1, PAD1, YDR544C, YEL073C, RMD6, DLD3, YEL067C, SIT1, CAN1, VMA8, GLY1, IES6, UTR4, ANP1, ECM10, YEL028W, VMA3, SNU13, URA3,
NPP2, YEL014C, MIT1, YEA6, YND1, TIR1, SPC25, SRB4, YAT2, EDC2, YER039C-A, YEN1, MXR1, TPA1, HOM3, HIS1, FCY2, HMF1, FCY21, FCY22, GPP2, VHR2, ARG56, RNR1, VTC1,
ALD5, MRX1, YER079W, SER3, YER084W, ILV1, AIM10, DOT6, PTC2, UBC6, SSA4, MAM1, BOI2, SLX8, SHO1, GLO3, DSE1, RSP5, YER134C, RTR1, COX15, MAG1, FTR1, SPI1, BEM2,
COG3, BRR2, GRX4, TMT1, ISC10, FMP10, YER187W, AAD16, AAD6, AGP3, AQY3, YFL051C, ALR2, EMP47, LAM5, YFL040W, RPO41, YFL032W, AGX1, GAT1, YFL019C, LPD1, MDJ1, WWM1, DEG1,
YFR006W, GCN20, UBP6, DCV1, IOC3, ATG18, MET10, RRT5, CDC26, OSW7, ERJ5, BNA6, KGD4, HXK1, IRC7, YFR057W, YPS5, HFM1, PDE1, ANK1, SHE10, MDM34, CLG1, CHC1, YGL199C,
MDS3, YGL185C, GTS1, ATG1, TOS3, BUD13, SUA5, CUP2, RPL9A, YGL140C, CEG1, RSM23, CWC23, SOH1, SCS3, ARO5, CDC20, YGL114W, TAF6, CUE3, ARC1, YGK1, LSG1, SRM1, SPC105,
MF(ALPHA)2, KXD1, MPS2, HSF1, YGL072C, AFT1, SGF73, RAD6, PRM8, YGL052W, RPT6, DST1, OCH1, PNC1, VIR1, RPL24A, CWH41, YGL024W, PIB2, ALK1, BIL2, MPO1, LEU1, RPN14, ERG26,
EFM5, PRP18, STF2, MSB2, YGR018C, DPC29, CAX4, KSS1, NQM1, YGR045C, SCM4, MUP1, COX18, SPT4, VHT1, ART5, PEX8, GCD2, VAS1, RRP46, GTF1, SRB5, CLB1, YGR111W, SHY1,
DAM1, NUP57, YGR127W, YGR130C, PEX4, LSB1, YGR137W, TPO2, BTN2, GPC1, GTO1, CHO2, NSR1, PUS6, ATF2, TIM13, TYS1, CRH1, HIP1, XKS1, SKI6, SNG1, YPP1, RPS0A, CRM1,
HSV2, YGR228W, MIC26, YGR237C, KEL2, PEX21, PFK1, YAP1802, LSC2, BRF1, COQ6, SAY1, FOL2, RTT102, BGL2, ERV29, MAL13, MAL11, MUP3, GOS1, OCA5, WSC4, RIM101, NPR3, AIM17,
YHL017W, YHL008C, TCD1, NEM1, GPA1, STP2, TDA3, RPL27A, ARG4, DED81, YHR020W, MYO1, YHI9, SLT2, RRM3, ERC1, SRB2, NCP1, DOG2, FSH1, YHR049C-A, SMF2, GIC1, DYS1, PCL5,
ERG7, KSP1, STE12, GRE3, YPT35, TRR2, CDC12, YHR112C, APE4, DMA1, MSH1, CIA2, ANS1, YHS7, FUR1, YHR130C, ECM14, NSG1, WSS1, ARO9, YHR138C, YHR140W, CRP1, SKG6, PEX28,
MTC6, SPO16, MPC2, CDC23, THP2, ATG7, SPC97, ROF1, STB5, YHR180W, RGD3, SKN7, BAT1, CRG1, YHR218W, AIM20, RRD1, ESL1, PAN6, AXL2, CSM2, AYR1, PRM5, HIS5, SDP1,
YIL108W, SLM1, FYV10, LYS12, RSM25, YIL092W, YIL089W, AIR1, THS1, RCI37, MAM33, SEC6, YIL067C, RNR3, FIS1, SNP1, YIL060W, YIL059C, RPL34B, MMF1, PCL7, MET30, GVP36, PRM2, SSM4,
IRR1, ATG45, YKE4, TIM44, VID28, YIL014C-A, MNT3, FAA3, CFD1, INP51, IST3, YIR016W, MET28, YAP5, SEC11, INA22, MND2, YVH1, MGA2, LYS1, IRC24, YPS6, OPT1, PEX2, CBP1,
ECM25, ACO2, PHO90, RBH1, ATP12, YJL175W, TOH1, PIR5, RPB4, GLG2, MRS3, TRK1, NIT2, YJL118W, PHO86, ASF1, CCT7, IME2, MEF2, TPH3, YJL015C, APL1, PEX39, ILV3, YJR018W,
LSM8, YJR023C, BNA1, RBH2, PET191, RAD26, UTR1, KCH1, YJR056C, OPI3, BNA2, YJR084W, STE18, JSN1, BUD4, ECM27, CPA2, YMR1, YJR114W, YJR115W, STE24, YJR124C, STR2, SGM1, MET5,
RPS4A, DAN1, DAN4, DAL5, PGU1, YJR154W, HXT16, MPH3, SRY1, YRA2, SAC1, TRP3, ADD66, PXA2, SPE1, COY1, ZRT3, NNK1, YKL169C, KKQ8, MRP49, TPK3, PIR3, KDX1, MCR1,
TGL1, MRPL31, MYO3, PMU1, DGR2, OAC1, PRR1, KTI12, HAP4, YKL107W, MTC2, BUD2, MIF2, MDH1, SMY1, MUD2, YKL070W, YKL069W, NUP100, YNK1, YKL063C, BLI1, OAR1, ASK1, PRI2,
PTM1, RGT1, AIM26, UGP1, MAE1, GPX1, SKA1, URB1, PRP40, BYE1, VPS1, YKR005C, YKR012C, PRY2, YKR018C, IRS4, ALY1, NTR2, DID2, CAF4, KAE1, UIP5, PLN1, YKR047W, MRS4,
DYN1, GLG1, OAF3, PAM17, BET3, YKR070W, YKR073C, ECM4, MSA2, MRPL20, PRP16, OMA1, SRL3, MLP1, PCK1, AYT1, MHT1, MMP1, YLL059C, YLL054C, YLL053C, YBT1, PRP19, RIX7, RRT7,
FRA1, HSP104, PAU17, KNS1, PSR1, SPO75, ORC3, SFI1, RTT109, DNM1, YLR001C, THI73, SSK1, IZH3, RPL15A, SMF3, MLH2, TRX1, YLR046C, RPS0B, OSW2, MNL2, PET309, XYL2, RFU1,
FMP25, SIC1, ARP6, ALT1, NYV1, HRT3, CHA4, ICT1, AHP1, HOG1, SRN2, YPS3, YLR124W, DCN1, ACE2, TIS11, MAS1, RFX1, YLR177W, TOS4, SKG3, PEX13, NOP56, COQ9, HMX1,
ENT2, FRE1, YLR225C, YLR230W, FAR10, VPS34, SSP120, SYM1, GSY2, NEJ1, PDR8, MCM5, SMD2, YLR278C, RSO55, COQ11, ACO1, STT4, CDA2, SPH1, CDC3, YLR317W, SFH1, REC102, NUP2,
KAP95, ORM2, NIT3, BUD8, ILV5, ATG33, GRX8, YLR366W, RPS22B, VID22, PSY3, SEC61, SMC6, VAC14, REH1, CST9, SKI2, CTR3, PUN1, CDC73, SPP382, FPR4, LEU3, YLR458W, PAU4,
YLR462W, COS3, ERO1, PHO84, NDI1, VAN1, COQ5, ZDS2, TSL1, VPS9, ALO1, YML084W, RPL6A, HUG1, CYB2, RCF1, YOX1, APT1, UBX2, YAP1, TRM12, YMR007W, ANY1, BUD22, SPO20,
MSS1, CCS1, YET2, ARA2, ARG80, BUB2, FET3, AVO2, PDS5, CTF18, NAM7, YMR084W, PDL32, SNO1, LAF1, PGM2, SPG4, HFD1, MED11, YMR114C, ASC1, NCW1, SAS2, ERG29, YMR172C-A,
YMR173W-A, PAI3, SSO2, HSC82, CLN1, ROT1, RAD14, INP1, HFA1, YMR209C, MGL2, EFR3, UBP8, MRE11, BCH1, RNT1, GFD1, TIF11, CAT8, DSS1, ADH2, YMR304C-A, SCW10, TGL3, YMR316C-B,
FET4, YMR320W, SNO4, YMR326C, RPD3, LEM3, VNX1, PHA2, EMW1, ZIM17, KRI1, YPT11, TOS6, MSB3, PUS4, MID1, RFC3, PCL1, HCH1, MET2, PDR17, LAP3, SIN4, URE2, YNL228W,
JJJ1, POP1, IES2, VID27, MRX7, SPS19, WHI3, SLZ1, SRP1, NPR1, YNL179C, MRPL22, FMP41, BNI5, IBD2, RIA1, RPL42A, YGP1, IGO1, MFA2, MPF1, MEP2, FYV6, TOM22, NAF1,
NCS2, RPC19, LEU4, PHO23, NST1, SNN1, MKS1, MLF3, FKH2, GPI15, IDH1, SIW14, RCM1, HDA1, YNL011C, ASI3, HRB1, PET8, CIT1, CSE2, YNR014W, TIM23, BUD17, ZNG1, EGO4,
MRPS12, AGA1, FPK1, HOL1, BIO4, BIO3, PUL3, YNR068C, BSC5, YNR071C, FRE7, PEX11, RIB4, CDC33, HRP1, SMF1, RPL18A, SKM1, INO4, YOL107W, TPT1, WRS1, COQ3, YPQ1, SPO21,
PHM7, DSC2, THP1, SDH5, MET22, THI20, PSH1, SPE2, GSH2, TAT2, TOS7, PLB3, CSI2, PFA4, SGT2, TIR4, TIR2, PET127, ROD1, STI1, HMS1, IRC23, STD1, TMC1, ASE1,
RPL3, CYT1, ATX2, WHI5, CRC1, RAS1, AZF1, CAT5, SFL1, PNO1, ATG40, YRM1, HEM15, GAC1, GSP2, YOR186W, TOA1, LIP5, HIS3, DED1, GEP3, RCN2, WTM1, MGE1, RPL33B,
DFR1, PUS7, ESA1, ENV9, APC5, TRE2, GCD1, GPN2, PNT1, YTM1, RFM1, HUA2, MPD1, YPK9, MUM3, RRG7, MCH5, DGK1, SFG1, FAA1, PDR10, YOR338W, UBC11, MEK1, TFB6,
SOG2, GPB1, GDH1, ATF1, RDR1, FIT3, YOR385W, SAM4, MDL2, KAR9, FUM1, APM1, GYP5, HSP82, YAR1, YPL238C, CET1, CHP1, PGC1, TPK2, OXR1, POS5, TCO89, MRPL40, OYE3,
MRX4, CDC60, RRD2, PRP46, FRK1, GIP3, ISU1, COX11, TBF1, FMP30, SSU1, YPL088W, YDC1, ELP3, RPS9A, YTA6, HTC1, CWC27, MFM1, LEE1, CAM1, SSN3, YPL039W, YPL035C, YFS1,
SRL4, RMI1, CIP1, YPR003C, CCL1, ATH1, HTS1, ERV2, TFB4, BRR1, ARO7, ROX1, UBA3, ISA2, HOS1, SPE3, MED1, YPR071W, OPY2, YPR077C, YPR078C, MRL1, GRS2, ASA1, SRP54,
YPR099C, SNT309, YTH1, RPC40, DBF20, CLB5, ANT1, SPN1, MSS18, TAZ1, KAR3, URN1, PIN3, CUR1, VPS4, DPM1, ATG13, MLC2, GDH3, BDH2, OAF1, AIM2, PTA1, CLN3, YAL037W,
GIP4, FRT2, SAW1, PMT2, CCR4, PSK1, TPD3, NTG1, CYS3, SWC3, ADE1, CDC15, DFP1, KTD1, DFP2, YAR066W, YAR068W, YAR070C, YBL109W, RTG3, SFT2, ECM21, BNA4, SCS22, ALG3,
YBL077W, SSA3, YBL073W, YBL065W, SHP1, PSY4, YBL044W, ECM13, APL3, STU1, RIB1, SHE1, PET9, YBL029W, MCM2, HAP3, POP8, ACH1, SCT1, PDR3, RCR1, DSF2, FLR1, IPP1, KAP104,
POA1, SCO2, YPK3, PDX3, ZTA1, FMP23, RFS1, YBR053C, MRX18, MUM2, TRM7, BAP2, TAT1, ALG14, YBR071W, HSP26, SPT7, UBC4, TEC1, AAC3, RFC5, ARG3, SMC3, JEM1, PSF2,
YJL068C, DLS1, YHC3, IKS1, PEP8, CHM7, NSP1, VPS53, YPR204W, LYS20, TLC1, SNR11, LYS21, GIP2, MNC1, SNR44, SNR5, SNR54, SNR56, SNR73, SNR8, tS(GCU)L, YHL006W-A, YHL002C-A, YHR063W-A,
YHR070C-A, YHR131W-A, YIL066W-A

Microarray analysis - WT vs TF Deletion (indirect evidence; Staschke 2010, PMID 20233714). Strain WY798. Condition: Grown in synthetic medium (SD) (2% dextrose, 0.5% ammonium sulfate) + amino acids w/o histidine (SC medium). Cells treated for 1 h with 200 nM rapamycin. Transcription factor gene deletion. Genes positively regulated (407):
TIM12, VID24, LYS2, ADH5, YSW1, ICS2, SEC66, SWD3, RPS9B, TAF5, PYC2, ROT2, YBR232C, PBP2, ARC40, PRP5, HIS7, ARO4, SPO23, RIB5, MRPL27, SNF5, MRC1, PRD1, MGR1,
PDI1, FRM2, ILV6, TAH1, SED4, SRB8, GDH2, YCX1, YDL199C, UFD2, YDL187C, CDC36, COP1, PCL2, RRP42, PHO2, PMT1, PMT5, CBS1, IDP1, MCH1, SIT4, GPR1, RTK1, OSH2,
ERP3, TSC13, MED2, MCD1, RAD57, SNQ2, DAD1, LYS14, ARO3, KRS1, RLI1, YDR094W, SWF1, HOM2, SLY1, HST4, YDR222W, CRF1, PFU1, MRPL35, YDR341C, YDR344C, PAL1, TRP4, SPC110,
URH1, DFM1, CYM1, TSA2, GUK1, SLD5, IZH1, PUF6, SAM2, FPR2, PAU10, EDC3, PMI40, TIR1, YAT2, YEN1, SAH1, HIS1, ALD5, ILV1, TRP2, MET6, RAD51, SHO1, SPI1,
ADK2, TMT1, AAD16, YFL012W, NIC96, ULI1, RPL2A, COS12, HXK2, RMR1, EMC4, SDT1, SPT16, ARO8, EMP24, STR3, RPS2, PRP43, RPL28, PAN2, RPB9, MNP1, SGF73, PKP2, RPT6,
RPL30, PEX31, MSP1, ORM1, BUD9, NQM1, SPT4, PRP31, MDR1, CLB6, CLD1, ASN2, CCM1, TIF4631, MRPS35, SKI6, SNG1, YGR201C, PCT1, NAS6, GND2, MAL13, ECM29, RIM101, YHL026C,
HSE1, STP2, RPS27B, MAS2, THR1, YHI9, SRB2, NCP1, FYV4, PCL5, GGA2, ARO9, RTT107, MPC2, OYE2, NIT1, AIM20, VPR1, ATG32, RPI1, MET30, BAR1, NAS2, LYS1, GTT1,
ACO2, GON7, CIS3, MEF2, ILV3, BIR1, JHD2, EFM3, DAN4, JEN1, TRP3, HEL1, GLG1, LIP2, SPO77, TAL1, ILV5, GRX8, ROM2, FBP1, COX8, VPS33, VPS36, YLR419W, DCK1,
SST2, PAU4, YML133C, ERO1, ERG13, PGA3, NGL3, ATR1, ZDS2, TAF13, TUB1, WAR1, OGG1, IMD4, YML053C, GSF2, PPZ1, SEC59, ERG5, STB4, PEX12, STV1, SEN15, ARG7, AEP1,
SEC14, SNO1, SNZ1, MTG1, SPG4, ILV2, MGR3, RPL15B, REC114, NDE1, LDO45, LDO16, YIM2, MRPS8, MSS11, ADD37, MRPL24, ICY1, CLN1, ROT1, PEP5, TAF9, MLO1, URA10, SCS7,
YMR290W-A, LCB1, GAS1, YMR315W, YMR321C, DDI2, SNZ2, PHA2, DAL82, RFA2, SKP2, PUS4, PCL1, WSC2, PRM1, MET2, TOF1, ALP1, YIF1, RAD50, NAR1, YNL226W, PPN2, GCR2, YNL198C,
MRPL19, NPR1, RPS3, BNI5, NRK1, ESBP6, MLS1, DMA2, CYB5, YAF9, LEU4, POL1, TPM1, NIS1, RNH201, GCD10, COX5A, NCE103, BCL1, HHF2, SAM50, FAP1, HRB1, ATO2, ARE2,
SNF12, SOL1, YNR061C, YNR068C, BSC5, AAD15, YOL163W, ARG8, RTC1, RPL18A, MCH4, MSB4, SPO21, MET22, ARG1, PRE6, YOL035C, MSE1, SIL1, RPB11, IZH2, NRT1, RTS2, RKI1, KTR1,
CRC1, VAM3, LEU9, CAT5, RGA1, ORT1, GLN4, YOR169C, SER1, BFR1, HIS3, PTP2, ODC2, DSE3, PLP2, YOR302W, CPA1, RRG7, SPS4, PMT3, MYO2, MSC6, ACM1, YPL264C, YAH1,
ATG41, RPL36B, RBD2, RKM1, CSM4, ETL1, SVS1, KIP2, PEP4, RDS2, COX11, YPL113C, PEX25, SSU1, YPL088W, RPS9A, LEE1, SRL4, SVL3, IRC15, CHL1, ICL2, RPA135, MRX21, YPR044C,
MCM16, TAH18, ATG11, JID1, YPR084W, YPR136C, LOA1, NCA2, AOS1, GEM1, PMT2, YAT1, ILS1, ECM13, HTA2, HTB2, RER2, CPP1, PDX3, QDR3, ZTA1, FMP23, TAT1, YBR071W, ARG2,
AIM22, GYP6, KAR2, ECM19, YLR264C-A, AAP1, SNR5

Microarray analysis - WT vs TF Deletion (indirect evidence; Staschke 2010, PMID 20233714). Strain WY798. Condition: Grown in synthetic medium (SD) (2% dextrose, 0.5% ammonium sulfate) + amino acids w/o histidine (SC medium). Cells treated for 1 h with 200 nM rapamycin. Transcription factor gene deletion. Genes negatively regulated (440):
YMC2, RTC2, AMN1, CDC28, RIM2, ALG7, RGD1, SUL1, MAL33, HIS4, FUS1, BUD3, PET18, YCR023C, ELO2, THR4, FIG2, YCR097W-A, GIT1, YDL241W, HO, YDL218W, CWC2, GGC1, MRX19,
GLT1, UGA3, RGT2, SNA4, ATG20, TRM3, GET3, NDE2, RPP1A, COX9, YDL032W, YDR008C, SES1, YDR061W, RPS13, TMA64, TRM1, ARO1, SAC6, SWI5, EKI1, SSY1, ARG82, MSS116, LYS4,
AMD2, BTT1, RRP45, GCN2, OMS1, SWA2, MRP1, EAF1, CDC40, ARO10, ATO3, SYF1, APT2, YDR474C, VPS72, RIB3, CAB1, RML2, GLY1, GDA1, SPF1, URA3, GCN4, YEL008W, WBP1,
GLN3, HOM3, ICL1, ARG56, RNR1, MRX1, AIM10, AVT6, VFA1, GDI1, MYG1, PUG1, SEC53, TUB2, AGX1, CAF16, DEG1, HIS2, MET10, OSW7, ERJ5, KEG1, RET2, YGL262W, ANK1,
SAP4, OST5, VRG4, COG1, ATG1, TOS3, NUP49, ARI1, LYS5, ARO2, RPL9A, SEC27, SOH1, SCS3, MET13, ARO5, YGL114W, TAF6, ARC1, RPL7A, HEM2, OCH1, TRP5, PGD1, YGL024W,
ERG4, YGR022C, ERV1, SCM4, PDC6, TEL2, YGR130C, PUS6, ERG1, ATF2, TIM13, CRH1, TDA10, YGR228W, YHB1, PEX21, COQ6, FOL2, ERV29, DUR3, TDA3, ARG4, DED81, YHR020W, MSC7,
DOG2, YHK8, SET1, LSM12, CIA2, SPS100, YAP1801, BAT1, YIL165C, AXL2, PRM5, HIS5, COX5B, SEC24, LYS12, YIL092W, MAM33, SNP1, YIL059C, VHR1, PKP1, EST3, CFD1, IST3, MET28,
SEC11, DAL2, MGA2, YJL220W, PEX2, SWE1, RBH1, ATP12, TOH1, ERG20, PIR5, INO1, YJL152W, URA2, PBS2, YJL118W, ASF1, APS3, YJL009W, CAL4, BNA1, SSC1, TAH11, ANB1, CYC1,
ISY1, CDC11, YJR096W, RSM26, LIH1, CPA2, PXP2, NNF1, IBA57, STR2, TIM8, MET5, IML1, PMT4, BAT2, PGU1, SRY1, YRA2, PXA2, ASH1, SPE1, MCD4, PIR3, MRPL31, OAC1,
RAD27, YKL111C, MTC2, CWP1, MIF2, SRX1, MUD2, LHS1, STB6, YKL069W, YNK1, LPX2, DCW1, PTM1, YKL036C, YKL033W-A, YKL030W, MAE1, PUT3, VPS1, YPT52, MIC60, CAF4, KAE1, PLN1,
YKR047W, YSR3, OAF3, PAM17, MET1, AIM29, ECM4, MSA2, SRP40, BAS1, FLO10, PAU18, AYT1, JLP1, YCT1, YBT1, FPS1, TPO1, ISA1, HIF1, DPS1, RTT109, THI73, BRE2, AAT2,
NFG1, STU2, EMA19, NRS1, ERG3, RPL22A, ALT1, XDJ1, NYV1, ICT1, LCL2, CLF1, YPS3, APC2, PDC5, PUT1, STM1, YLR152C, IDP2, YLR179C, MDL1, UPS1, PBA1, ATG38, YLR232W,
CQD2, PDR8, BOP2, MCM5, GUF1, MET17, ATG39, MDM30, ELO3, SEC61, YLR462W, CPR3, FPR3, PRM6, CAT2, YOX1, YET2, CTF18, ASC1, ERG29, SWP1, MMT1, INP1, SCJ1, GAS3,
FUS2, FCP1, PSE1, SNO4, ERR3, RPD3, EGT2, ABH1, RPS19B, TOS6, MID1, POL2, MRPL17, POP1, ADE12, WHI3, RHO5, DCP2, YNL095C, RHO2, YIP3, BOP3, PYP1, TIM23, SEC12,
MRPS12, MRX15, MVD1, LYS9, BIO5, PAU6, ITR2, TRM10, PEX15, EXO1, TOM6, DBP5, MED4, HEM15, RPS30B, TUF1, YOR203W, MKK1, CLP1, SEC63, MOD5, MPD1, DGK1, LDB19, PRO2,
PDR10, TEA1, GPB1, NUD1, YOR392W, SAM4, HUT1, GRE1, PUS1, POS5, CUP9, MRPL40, DPC25, RPS6A, PDR12, PMA2, TAF3, RLF2, ATP20, YMC1, MDM36, YTH1, DBF20, PIS1, ALE2,
ASN1, MET16, DPM1, CLN3, NTG1, CYS3, SPO7, ERP2, VPS8, ERP1, YAR069C, RTG3, SFT2, ALG3, SSA3, YBL062W, GRX7, BAP2, TOK1, SRS2, GWT1, SIP4, ARG3, SCP160, SMC3,
JEM1, PSF2, YJL068C, NUP192, TAD2, BET4, YLL017W, LYS20, LYS21, SNR41, SNR69, SNR70, RDN5-3, YHL046W-A, YLL047W

Microarray analysis - WT vs TF Deletion (indirect evidence; Staschke 2010, PMID 20233714). Strain WY798. Condition: Grown in synthetic medium (SD) (2% dextrose, 0.5% ammonium sulfate) + amino acids w/o histidine (SC medium). Transcription factor gene deletion. Genes positively regulated (50):
MEC1, YBR190W, THI2, ARO4, YBR292C, PMP1, WHI4, SIR2, ARO3, VMS1, YDR094W, ARO1, HOM2, YDR278C, GCN2, ARO10, YDR541C, RIP1, FAA2, PRO3, HOM3, YER158C, MIC19, PEX31, ARG4,
PCL5, ARO9, IMD2, YIL175W, YJL175W, LCB3, BNA1, ARG7, SNO1, TRM732, BIO5, IRA2, ARG1, THI20, SAM4, SYH1, PMA2, ATP20, YPR050C, TFB4, YMC1, IMD1, YBR064W, TAT1, SNR56
